Caption: Schematic working model of the study. Prolonged mechanical ventilation may mediate diaphragm fibrosis and dysfunction through upregulation of Piezo1 expression in the diaphragm, with the P‐Akt/Nr4a1 signalling pathway potentially playing a key regulatory role in this pathological process
Paper: Mechanosensitive Piezo1 Channels Mediate Diaphragm Fibrosis Induced by Prolonged Mechanical Ventilation. Dan Xie, et al. J Cachexia Sarcopenia Muscle. 2025 Dec;16(6). PMC12673280, F7
Pathway figure: Schematic working model of the study
